Long-chain acyl-CoA thioesterase FadM (fadM, b0443, UniProt P77712); also called Acyl-CoA thioester hydrolase, Thioesterase 3

Organism: Escherichia coli K-12 MG1655
EC: 3.1.2.-
Specific function: Long-chain acyl-CoA thioesterase with a preference for 3,5-tetradecadienoyl-CoA. Could be involved in beta-oxidation of fatty acids. Long-chain acyl-CoA thioesterase with a preference for 3,5-tetradecadienoyl-CoA. Could be involved in beta-oxidation of fatty acids.

Metabolites:
3,5-Tetradecadienoyl-CoA; Coenzyme A; Hydrogen ion; Water

References:
PMID 9278503, PMID 19684132, PMID 16738553, PMID 18576672